Regulon: ChiR regulon
Organism: Thermotoga maritima MSB8
Source: RegPrecise 3
Regulator type: Transcription factor
Regulation mode: repressor
Size: 7 genes in 1 operons
Method: comparative genomics reconstruction; positions are relative to the first gene's start codon
Biological process: Chitobiose utilization
Effector: Chitobiose
Regulator family: ROK
Regulator locus tag: TM0808
Regulog: ChiR - Thermotogales

Regulated operons:
Operon chiR-cbsA-chiE-chiF-chiG-nagB-nagA
  Site: AAGTTGTTTGCGGCATGCAACTA at -27 (score 6.9)
  chiR (TM0808): Regulator of chitobiose utilization ChiR, ROK family
  cbsA (TM0809): Beta-hexosaminidase (EC 3.2.1.52)
  chiE (TM0810): Predicted chitobiose ABC transport system, sugar-binding protein
  chiF (TM0811): Predicted chitobiose ABC transport system, permease protein 1
  chiG (TM0812): Predicted chitobiose ABC transport system, permease protein 2
  nagB (TM0813): Glucosamine-6-phosphate deaminase [isomerizing], alternative (EC 3.5.99.6)
  nagA (TM0814): N-acetylglucosamine-6-phosphate deacetylase (EC 3.5.1.25)
